CDH1 (SGD:S000002971)
GO-CAM causal activity model. Organism: Saccharomyces cerevisiae S288C.

Annotated activities:
- CDH1 has cyclin binding [direct assay: PMID 11566880]
- CDH1 acts in positive regulation of anaphase-promoting complex-dependent catabolic process (input CLB2) [mutant phenotype: PMID 9334304]
- CDH1 acts in positive regulation of anaphase-promoting complex-dependent catabolic process (input ASE1) [genetic interaction: PMID 9334304]
- CDH1 acts in deactivation of mitotic spindle assembly checkpoint [mutant phenotype: PMID 25025567]
- CDH1 acts in positive regulation of mitotic metaphase/anaphase transition [mutant phenotype: PMID 9831566]
- CDH1 acts in positive regulation of mitotic actomyosin contractile ring contraction [genetic interaction: PMID 19109423]
- CDH1 acts in negative regulation of mitotic spindle pole body separation [genetic interaction: PMID 16688214]
- CDH1 acts in positive regulation of protein catabolic process [direct assay: PMID 17178718]
- CDH1 acts in positive regulation of ubiquitin-dependent protein catabolic process [direct assay: PMID 18172166]
- CDH1 has ubiquitin ligase activator activity [direct assay: PMID 19362536]
Other statements:
- CDH1 (located in cytoplasm) [direct assay: PMID 12456658]
- CDH1 (located in nucleus) [direct assay: PMID 12456658]
- CDH1 (part of anaphase-promoting complex) [physical interaction: PMID 9831566]